TLR4-induced macrophage activation regulated by NFKB, PI3K/AKT, and MAPK signaling pathways
The HIV-1 protease inhibitor nelfinavir activates PP2 and inhibits MAPK signaling in macrophages: a pathway to reduce inflammation. Mark A. Wallet, et al. J Leukoc Biol. 2012 Oct;92(4):795-805. PMC3441314, F6

A model for potential mechanisms of the anti-inflammatory effects of NFV. The scavenger molecule CD14 in membrane-associated or sCD14 form binds LPS and localizes to a TLR4 signaling complex. A phospho-protein cascade, including IL-1R-associated kinase (IRAK)1 and -4 and TRAF6, serves as a signaling hub that leads into multiple downstream pathways, including NF-κB, PI3K/AKT, and MAPK. NF-κB pathway is initiated by TGF-β-activated kinase 1 (TAK1)-dependent phosphorylation of IKKα/β, which subsequently phosphorylates the inhibitory protein IκBα, triggering its ubiquitination and degradation. Degradation of IκBα releases p50/p65, which is phophorylated and translocated to the nucleus to initiate transcription of proinflammatory genes. PI3K/AKT signaling is triggered by receptor-interacting serine/threonine-protein kinase (RIP) and culminates with inhibition of proinflammatory signaling/transcription and/or enhancement of anti-inflammatory gene expression. MAPK signaling is triggered by activation of proximal MAP3K proteins, followed by downstream activation of Mek1/2 and Erk1/2 and induction of proinflammatory genes. NFV inhibits proteasome activity, leading to accumulation of misfolded proteins and activation of the UPR, including activation of PP1 and possibly PP2, which can be inhibited chemically with calyculin A (CA) and okadaic acid (OA), respectively.
